PLEKHO2: innate immunity interactions
Curated in InnateDB. Organism: Homo sapiens.

APP physically associates with PLEKHO2 (physical association). protein array, PMID 21832049